Cyclin D3:Cdk6 (Cyclin D3:Cdk6 complex [cytosol])
Signalling relations curated in SPIKE. Organism: Homo sapiens.

Complex with members: CDK6, CCND3